SPT7 (SGD:S000000285)
GO-CAM causal activity model. Organism: Saccharomyces cerevisiae S288C.

Annotated activities:
- SPT7 acts in chromatin organization [PMID 9674426]
- SPT7 acts in protein-containing complex assembly (output SAGA complex) [PMID 9858534]
- SPT7 acts in conjugation with cellular fusion [PMID 7713415]
- SPT7 has structural molecule activity [PMID 9858534]
Other statements:
- SPT7 (located in mitochondrion) [PMID 14576278]
- SPT7 (part of SAGA complex) [PMID 9674426]
- SPT7 (part of SLIK (SAGA-like) complex) [PMID 12446794]